NAD+ + L-Saccharopine + H2O = NADH + L-2-Amino-adipate 6-semialdehyde + L-Glutamic acid ( Lysine degradation )
Source: INOH, through Pathway Commons. Organism: Homo sapiens.
The pairs below are inferred automatically from reactions and complexes. Any citations are for those, not for the pair itself. Where INOH names a whole class, such as kinases, every member is listed, tested or not.

Relations between its molecules:
Each of L-glutamic acid, L-allysine is consumed under control of AASS.
L-saccharopine is consumed under control of AASS [PMID 6434529, 10775527].
Each of L-glutamic acid, L-allysine is used to produce L-saccharopine.
L-saccharopine is used to produce L-allysine, L-glutamic acid.
AASS controls production of L-allysine, L-glutamic acid; L-saccharopine [PMID 6434529, 10775527].
L-glutamic acid reacts with L-allysine.

Genes (1): AASS
Small molecules (3): L-allysine; L-glutamic acid; L-saccharopine